UBE3A (ubiquitin protein ligase E3A)
Signalling relations curated in SPIKE. Organism: Homo sapiens.

Upstream: ATM regulates (effect not stated) UBE3A by phosphorylation [Matsuoka 2007, PMID 17525332]
Interacts with: PGR (IP) [PMID 16713569]; BLK (IP) [PMID 16713569]; CUL7 (IP) [PMID 16713569]; UBE2G2 (IP) [PMID 16713569]; BPY2 (IP) [PMID 16713569]; SMAD9 (IP) [PMID 16713569]; JADE1 (IP) [PMID 16713569]; CFTR (Y2H) [PMID 17145710]; RARA (IP) [PMID 16713569]; UBE2E1 (IP) [PMID 16713569]; SCAMP1 (IP) [PMID 16713569]; EAPP (IP) [PMID 16713569]; MCM7 (IP) [PMID 16713569]; UBE2D3 (IP) [PMID 16713569]; BAK1 [PMID 9881696]; UBE2L6 (IP) [PMID 16713569]; UBE2G1 (IP) [PMID 16713569]; ESR2 [PMID 17962381]; UBE2D1 (IP) [PMID 16713569]; TP53 (IP) [PMID 16713569]; SCRIB [PMID 11027293]; UBE2L3 (IP) [PMID 16713569]